# Inflexin
KEGG compound C09111
Also called: 3beta,11beta-Diacetoxy-1alpha-hydroxykaura-16-ene-6,15-dione

Properties
  Formula: C24H32O7
  Exact mass: 432.2148
  Mol weight: 432.51

Classification
  Phytochemical compounds > Terpenoids > Diterpenoids (C20) > Kaurenes

Cross-references
  CAS: 39388-66-4
  PubChem: 11303
  KNApSAcK: C00003438
  NIKKAJI: J16.503D
